A compound

Properties:
* Formula: C21H28O3
* Exact mass: 328.2038
* Mol weight: 328.44

Pathways:
* alpha-Linolenic acid metabolism (map00592)
* Biosynthesis of secondary metabolites (map01110)

Classification:
* Lipids > PR  Prenol lipids > PR01 Isoprenoids > PR0102 C10 isoprenoids (monoterpenes) > PR010206 Cyclopropane and cyclobutane monoterpenoids
* Phytochemical compounds > Terpenoids > Monoterpenoids (C10) > Others

The compound described above: Pyrethrin I
KEGG compound C07594

Comment:
* Same as: D08452

Cross-references:
* CAS: 121-21-1
* PubChem: 9796
* ChEBI: 27815
* KNApSAcK: C00003056
* J-GLOBAL: J108.004K
